Meprobamate Drug Metabolism Action Pathway (PW144497)

Organism: Homo sapiens
Category: Drug Action

Compounds and other labels in the diagram
Meprobamate